Reaction: NAD+ + Shikimate <-> NADH + H+ + 3-Dehydroshikimate (SABIO-RK)

Escherichia coli: quinate/shikimate dehydrogenase (EC 1.1.1.282).
  - NAD+ + Shikimate => NADH + H+ + 3-Dehydroshikimate; rate law Michaelis-Menten; pH 9, 20 °C; kcat/Km(Shikimate) 3.138e+04 M^-1 s^-1, kcat 9.1e+04 ± 1000 s^-1, Km(Shikimate) 2.9e-06 ± 1e-07 M
  - NAD+ + Shikimate => 3-Dehydroshikimate + NADH + H+; rate law Michaelis-Menten; pH 9, 20 °C; kcat/Km(NAD+) 8607 M^-1 s^-1, kcat 1.05e+05 ± 1000 s^-1, Km(NAD+) 1.22e-05 ± 1e-07 M
Escherichia coli: quinate/shikimate dehydrogenase (EC 1.1.1.282), ydiB (P0A6D5). Source: Structures of shikimate dehydrogenase AroE and its Paralog YdiB. A common structural framework for different activities (PMID 12637497).
  - Shikimate + NAD+ => 3-Dehydroshikimate + NADH + H+; rate law Michaelis-Menten; pH 9, 20 °C; concentration(NAD+) 0.000125 to 0.004 M, Km(NAD+) 8.7e-05 M, concentration(Shikimate) 0.005 M, kcat 0.05 s^-1, concentration(unknown compound) 4e-08 M
  - Shikimate + NAD+ => 3-Dehydroshikimate + NADH + H+; rate law Michaelis-Menten; pH 9, 20 °C; concentration(NAD+) 0.005 M, concentration(Shikimate) 0.000125 to 0.004 M, kcat 0.05 s^-1, concentration(unknown compound) 4e-08 M, Km(Shikimate) 2e-05 M
Escherichia coli: quinate/shikimate dehydrogenase (EC 1.1.1.282), ydiB (P0A6D5). Source: Site-directed mutagenesis of the active site region in the Quinate/Shikimate 5-Dehydrogenase YdiB of Escherichia coli (PMID 15596430).
  - NAD+ + Shikimate => NADH + 3-Dehydroshikimate + H+
  - NAD+ + Shikimate => NADH + H+ + 3-Dehydroshikimate
  - NAD+ + Shikimate => H+ + NADH + 3-Dehydroshikimate
  - Shikimate + NAD+ => 3-Dehydroshikimate + NADH + H+
  - NAD+ + Shikimate => 3-Dehydroshikimate + NADH + H+
  values for wildtype, pH 9.0, 20.0 °C: Km(Shikimate) 2.9e-06 M, Km(NAD+) 1.22e-05 M, kcat(Shikimate) 9.1e+04 s^-1, kcat(NAD+) 1.05e+05 s^-1, kcat/Km(Shikimate) 3.138e+04 M^-1 s^-1, kcat/Km(NAD+) 8607 M^-1 s^-1
  values for mutant S22A, pH 9.0, 20.0 °C: Km(NAD+) 1.8e-05 M, Km(Shikimate) 3.2e-06 M, kcat(NAD+) 1.53e+05 s^-1, kcat(Shikimate) 1.09e+05 s^-1, kcat/Km(NAD+) 8500 M^-1 s^-1, kcat/Km(Shikimate) 3.406e+04 M^-1 s^-1
  values for mutant Y39F, pH 9.0, 20.0 °C: Km(Shikimate) 3.2e-06 M, Km(NAD+) 1.58e-05 M, kcat(Shikimate) 1.87e+05 s^-1, kcat(NAD+) 2.4e+05 s^-1, kcat/Km(Shikimate) 5.844e+04 M^-1 s^-1, kcat/Km(NAD+) 1.519e+04 M^-1 s^-1
  values for mutant S67A, pH 9.0, 20.0 °C: Km(Shikimate) 1.7e-06 M, Km(NAD+) 1.26e-05 M, kcat(Shikimate) 1.48e+05 s^-1, kcat(NAD+) 1.78e+05 s^-1, kcat/Km(Shikimate) 8.706e+04 M^-1 s^-1, kcat/Km(NAD+) 1.413e+04 M^-1 s^-1
  values for mutant K71A, pH 9.0, 20.0 °C: Km(Shikimate) 0.000513 M, Km(NAD+) 4e-07 M, kcat(Shikimate) 1.1e+04 s^-1, kcat(NAD+) 1.2e+04 s^-1, kcat/Km(Shikimate) 21.4 M^-1 s^-1, kcat/Km(NAD+) 3e+04 M^-1 s^-1
  values for mutant T106A, pH 9.0, 20.0 °C: Km(Shikimate) 0.000199 M, Km(NAD+) 1.58e-05 M, kcat(Shikimate) 5.4e+04 s^-1, kcat(NAD+) 1.08e+05 s^-1, kcat/Km(Shikimate) 271 M^-1 s^-1, kcat/Km(NAD+) 6835 M^-1 s^-1
  values for mutant D107A, pH 9.0, 20.0 °C: Km(Shikimate) 4.007e-05 M, Km(NAD+) 6.8e-06 M, kcat(Shikimate) 1.32e+05 s^-1, kcat(NAD+) 2.2e+04 s^-1, kcat/Km(Shikimate) 3.29 M^-1 s^-1, kcat/Km(NAD+) 3235 M^-1 s^-1
  values for mutant Q262A, pH 9.0, 20.0 °C: Km(Shikimate) 2.8e-06 M, Km(NAD+) 1.07e-05 M, kcat(Shikimate) 3.4e+04 s^-1, kcat(NAD+) 2.2e+04 s^-1, kcat/Km(Shikimate) 1.214e+04 M^-1 s^-1, kcat/Km(NAD+) 2056 M^-1 s^-1